Organism: Staphylococcus aureus (strain USA300)

Sub-pathway: N-acetyl-alpha-D-glucosamine 1-phosphate from alpha-D-glucosamine 6-phosphate (route II)
Step 2 of 2: Bifunctional protein GlmU, gene glmU (SAUSA300_0477), UniProt Q2FJE2, EC 2.7.7.23, 2.3.1.157
  alpha-D-glucosamine 1-phosphate + acetyl-CoA = N-acetyl-alpha-D-glucosamine 1-phosphate + CoA + H(+) [RHEA:13725]
  N-acetyl-alpha-D-glucosamine 1-phosphate + UTP + H(+) = UDP-N-acetyl-alpha-D-glucosamine + diphosphate [RHEA:13509]
  Cofactors: Mg(2+)
  Location: Cytoplasm
  Function: Catalyzes the last two sequential reactions in the de novo biosynthetic pathway for UDP-N-acetylglucosamine (UDP-GlcNAc). The C-terminal domain catalyzes the transfer of acetyl group from acetyl coenzyme A to glucosamine-1-phosphate (GlcN-1-P) to produce N-acetylglucosamine-1-phosphate (GlcNAc-1-P), which is converted into UDP-GlcNAc by the transfer of uridine 5-monophosphate (from uridine 5-triphosphate), a reaction catalyzed by the N-terminal domain.
  Evidence for the pathway: by sequence model

Sub-pathway: UDP-N-acetyl-alpha-D-glucosamine from N-acetyl-alpha-D-glucosamine 1-phosphate
Step 1 of 1: Bifunctional protein GlmU, gene glmU (SAUSA300_0477), UniProt Q2FJE2, EC 2.7.7.23, 2.3.1.157
  alpha-D-glucosamine 1-phosphate + acetyl-CoA = N-acetyl-alpha-D-glucosamine 1-phosphate + CoA + H(+) [RHEA:13725]
  N-acetyl-alpha-D-glucosamine 1-phosphate + UTP + H(+) = UDP-N-acetyl-alpha-D-glucosamine + diphosphate [RHEA:13509]
  Cofactors: Mg(2+)
  Location: Cytoplasm
  Function: Catalyzes the last two sequential reactions in the de novo biosynthetic pathway for UDP-N-acetylglucosamine (UDP-GlcNAc). The C-terminal domain catalyzes the transfer of acetyl group from acetyl coenzyme A to glucosamine-1-phosphate (GlcN-1-P) to produce N-acetylglucosamine-1-phosphate (GlcNAc-1-P), which is converted into UDP-GlcNAc by the transfer of uridine 5-monophosphate (from uridine 5-triphosphate), a reaction catalyzed by the N-terminal domain.
  Evidence for the pathway: by sequence model

Pathway: UDP-N-acetyl-alpha-D-glucosamine biosynthesis (nucleotide-sugar biosynthesis) in Staphylococcus aureus (strain USA300).
